Pathway figure: Nitric Oxide: From Gastric Motility to Gastric Dysmotility
Paper: Nitric Oxide: From Gastric Motility to Gastric Dysmotility. Eglantina Idrizaj, et al. Int J Mol Sci. 2021 Sep;22(18):9990. PMC8470306, F1
Possible Homo sapiens genes, matched automatically to the figure's text: GC

Caption: Simplified scheme representing the main signaling pathway through which NO influences the motor responses in the gastrointestinal tract and some possible targets for therapeutic intervention. Enhancement of NO signaling can be achieved by NO donors, by providing excess arginine substrate or enhancing signaling pathways that activate NOS functions (green color). NO signaling prevention may be achieved by guanylate cyclase (GC) function or NOS activity inhibitors (red color).
